(2R,3S)-iso(homo)3citrate + NAD(+) = 2-oxosuberate + CO2 + NADH
Rhea reaction RHEA:68408

Left side:
- (2R,3S)-iso(homo)3citrate [(−)-threo-isotrihomocitrate(3−)]: CHEBI:177881; formula C9H11O7, charge -3; SMILES O=C([O-])CCCC[C@H](C(=O)[O-])[C@@H](O)C(=O)[O-]
- NAD(+) [NAD(1−)]: CHEBI:57540; formula C21H26N7O14P2, charge -1; SMILES NC(=O)c1ccc[n+]([C@@H]2O[C@H](COP(=O)([O-])OP(=O)([O-])OC[C@H]3O[C@@H](n4cnc5c(N)ncnc54)[C@H](O)[C@@H]3O)[C@@H](O)[C@H]2O)c1
Right side:
- 2-oxosuberate [2-oxosuberate(2−)]: CHEBI:177882; formula C8H10O5, charge -2; SMILES O=C([O-])CCCCCC(=O)C(=O)[O-]
- CO2 [carbon dioxide]: CHEBI:16526; formula CO2, charge 0; SMILES O=C=O
- NADH [NADH(2−)]: CHEBI:57945; formula C21H27N7O14P2, charge -2; SMILES NC(=O)C1=CN([C@@H]2O[C@H](COP(=O)([O-])OP(=O)([O-])OC[C@H]3O[C@@H](n4cnc5c(N)ncnc54)[C@H](O)[C@@H]3O)[C@@H](O)[C@H]2O)C=CC1
Reaction SMILES (left to right): O=C([O-])CCCC[C@H](C(=O)[O-])[C@@H](O)C(=O)[O-].NC(=O)C1=CC=C[N+]([C@@H]2O[C@H](COP(=O)([O-])OP(=O)([O-])OC[C@H]3O[C@@H](N4C=NC5=C4N=CN=C5N)[C@H](O)[C@@H]3O)[C@@H](O)[C@H]2O)=C1>>O=C([O-])CCCCCC(=O)C(=O)[O-].O=C=O.NC(=O)C1=CN([C@@H]2O[C@H](COP(=O)([O-])OP(=O)([O-])OC[C@H]3O[C@@H](N4C=NC5=C4N=CN=C5N)[C@H](O)[C@@H]3O)[C@@H](O)[C@H]2O)C=CC1
Status: approved, chemically balanced.
Cross-references: MetaCyc R218-RXN; KEGG R08215

Enzymes curated in Swiss-Prot (1 proteins, 1 organisms):
- Methanocaldococcus jannaschii (strain ATCC 43067 / DSM 2661 / JAL-1 / JCM 10045 / NBRC 100440) (Methanococcus jannaschii): aksF, Homoisocitrate dehydrogenase (Q58991; physiological direction left-to-right; experimental; PMID:10940051, PMID:18765671)

Literature: PMID:18765671, PMID:10940051
